1,6-anhydro-N-acetylmuramate degradation in Pelagibacter ubique (strain HTCC1062)

Class: Amino-sugar metabolism

Member: Anhydro-N-acetylmuramic acid kinase, gene anmK (SAR11_0736), UniProt Q4FMN4, EC 2.7.1.170
  1,6-anhydro-N-acetyl-beta-muramate + ATP + H2O = N-acetyl-D-muramate 6-phosphate + ADP + H(+) [RHEA:24952]
  Evidence for the pathway: by sequence model
